Ortholog: rapamycin-insensitive companion of mTOR
KEGG ortholog K08267
Symbol: RICTOR

[Pathways]
* mTOR signaling pathway (map04150)

[Functional classification]
* KEGG Orthology (KO) > Brite Hierarchies > Protein families: genetic information processing > Membrane trafficking
* Membrane trafficking > Autophagy > Other autophagy associated proteins > mTORC2 complex

[Genes in model organisms]
* Homo sapiens (human): RICTOR
* Mus musculus (house mouse): Rictor
* Drosophila melanogaster (fruit fly): rictor
* Caenorhabditis elegans (nematode): rict-1
* Saccharomyces cerevisiae (budding yeast): TSC11
* Rattus norvegicus (rat): Rictor
* Danio rerio (zebrafish): rictora, rictorb
* Schizosaccharomyces pombe (fission yeast): ste20

[References]
* Sarbassov DD et al. Rictor, a novel binding partner of mTOR, defines a rapamycin-insensitive and raptor-independent pathway that regulates the cytoskeleton. Curr Biol 14:1296-302 (2004) doi:10.1016/j.cub.2004.06.054
